Cytochrome P450 3A7 (gene CYP3A7, UniProt P24462, HMDBP01557, locus 7q21-q22.1); also called CYPIIIA7, Cytochrome P450-HFLA

Organism: Homo sapiens
EC: 1.14.14.1
Location: Peripheral membrane protein; Peripheral membrane protein; Endoplasmic reticulum membrane; Microsome membrane
General function: Involved in monooxygenase activity
Specific function: Cytochromes P450 are a group of heme-thiolate monooxygenases. In liver microsomes, this enzyme is involved in an NADPH-dependent electron transport pathway. It oxidizes a variety of structurally unrelated compounds, including steroids, fatty acids, and xenobiotics.
Domains: p450 (PF00067)

Reactions:
RH+reduced flavoprotein + Oxygen = ROH+oxidized flavoprotein + Water (experimental data)

Pathways:
Carbamazepine Metabolism Pathway (SMP00634); Chemical carcinogenesis - DNA adducts (map05204); Citalopram Action Pathway (SMP00424); Citalopram Metabolism Pathway (SMP00627); Drug metabolism - cytochrome P450 (map00982); Drug metabolism - other enzymes (map00983); Levomethadyl Acetate Metabolism Pathway (SMP00638); Linoleic acid metabolism (map00591); Metabolism of xenobiotics by cytochrome P450 (map00980); Methadone Action Pathway (SMP00408); Methadone Metabolism Pathway (SMP00624); Retinol Metabolism (SMP00074); Retinol metabolism (map00830); Steroid hormone biosynthesis (map00140); Vitamin A Deficiency (SMP00336)

Associated metabolites:
Heme; NADPH; Androstenedione; Formic acid; Estrone; Estradiol; NADP; Testosterone (PMID 19934256); Linoleic acid; Arachidonic acid; Parathion; Oxygen; Formaldehyde; Caffeine; all-trans-Retinoic acid; Paraxanthine; Valproic acid; Water; 5,6-Epoxy-8,11,14-eicosatrienoic acid; 8,9-Epoxyeicosatrienoic acid; Testosterone sulfate; Hydrogen sulfide; 19-Hydroxyandrost-4-ene-3,17-dione; 7a-Hydroxytestosterone; 19-Oxotestosterone; 6-Hydroxymelatonin; 15(S)-HPETE; 14,15-Epoxy-5,8,11-eicosatrienoic acid; 11,12-Epoxyeicosatrienoic acid; 16(R)-HETE; 11,12,15-THETA; 11H-14,15-EETA; 11,14,15-THETA; 9,10-Epoxyoctadecenoic acid; 12,13-EpOME; Codeine (PMID 19934256); Citalopram; 15H-11,12-EETA; 19-Oxoandrost-4-ene-3,17-dione; 19-Hydroxytestosterone; 19(S)-HETE; Fluvoxamine (PMID 19934256); Fluconazole; Erythromycin; Nelfinavir (PMID 19934256); Indinavir (PMID 19934256); Lovastatin; Ziprasidone; 3',4'-Dihydrodiol (PMID 19934256); Lidocaine; Methadone; Terfenadine; Diltiazem; Progesterone (PMID 19934256); Sorafenib; Nisoldipine; Alpha-hydroxyalprazolam; Chloramphenicol; Quinine; Buspirone; Oxycodone (PMID 19934256); Cimetidine (PMID 19934256); Haloperidol; Ritonavir (PMID 19934256); Lercanidipine; 4-Hydroxycyclophosphamide (PMID 19934256); Ciprofloxacin; Vincristine; Carbamazepine (PMID 19934256); Voriconazole; Fluticasone propionate (PMID 16565171); Ethosuximide (PMID 19934256); Cisapride (PMID 19934256); N-desmethylimatinib; Astemizole; Propoxyphene (PMID 19934256); Trazodone; O-Desmethylverapamil (D-702) (PMID 19934256); Aprepitant; N-Desmethyltamoxifen; Midazolam (PMID 19934256, 8185679, 8886602, 11996015); Eplerenone; Delavirdine; Norethindrone (PMID 19934256); Nateglinide; Cortisol; Irinotecan; Phenelzine (PMID 19934256); Alfentanil; Fentanyl; Mifepristone (PMID 19934256); Oxazepam (PMID 19934256); Tacrolimus; Sirolimus; Triazolam; Cocaine; Quinidine; Salmeterol; Zalcitabine (PMID 19934256); Zaleplon; Telithromycin; Felodipine; Rifampin (PMID 19934256); Nitrendipine; Praziquantel (PMID 19934256); Norfloxacin (PMID 19934256); Pimozide; Nifedipine; Nefazodone (PMID 19934256); Cilostazol (PMID 10702888); Itraconazole; 3-Dechloroethylifosfamide (PMID 19934256); Domperidone; Rifapentine (PMID 19934256); Clarithromycin; Levomethadyl Acetate; Paclitaxel; Saquinavir; Dexamethasone (PMID 19934256); Aripiprazole; Docetaxel; Sunitinib; N-Desmethylaminopyrine (PMID 19934256); Ethylmorphine (PMID 19934256); Temsirolimus; Gestodene

Gene Ontology:
Biological process: xenobiotic metabolic process; small molecule metabolic process
Cellular component: endoplasmic reticulum membrane
Function: catalytic activity; transition metal ion binding; oxidoreductase activity; electron carrier activity; iron ion binding; monooxygenase activity; heme binding; binding; oxidoreductase activity, acting on paired donors, with incorporation or reduction of molecular oxygen, reduced flavin or flavoprotein as one donor, and incorporation of one atom of oxygen; metal ion binding; cation binding; ion binding
Molecular function: electron carrier activity; oxygen binding; iron ion binding; aromatase activity; heme binding; monooxygenase activity
Process: oxidation reduction; metabolic process

References:
PMID 15489334, PMID 12690205, PMID 11266076, PMID 2722762, PMID 2492179, PMID 2786707